Ethanol Degradation (SMP0000449, PW000021)

Organism: Homo sapiens
Category: Metabolite Pathway / Metabolic

Description:
Ethanol metabolism in humans occurs mainly in the liver, though degradation has also been shown in gastric, pancreatic, and lung tissue. Ethanol degradation occurs via four pathways, three of which are oxidative pathways and are depicted here. The fourth is a nonoxidative pathway which is less well studied but known to produce fatty acid ethyl esters. Each of the three oxidative pathways is differentiated by the mechanism utilized to oxidize ethanol to acetaldehyde in the first step. In the alcohol dehydrogenase mediated ethanol degradation pathway (I), cytoplasmic alcohol dehydrogenase produces the acetaldehyde from the ethanol. In the MEOS mediated ethanol degradation pathway (II), the ethanol enters the endoplasmic reticulum, where the Microsomal Ethanol Oxidising System (MEOS), also know as also known as cytochrome P-450 2E1, does the oxidizing and returns the acetaldehyde to the cytoplasm. In the catalase mediated ethanol degradation pathway (III), the oxidation occurs in the peroxisome via peroxisomal catalase, with the resulting acetaldehyde being released to the cytoplasm. In each of the three oxidative pathways the cytosolic acetaldehyde then enters the mitochondrial compartment, where it is converted to acetate by mitochondrial aldehyde dehydrogenase. The acetate leaves the mitochondria and moves to extra-hepatic tissues for further metabolism. In extra-hepatic cells the acetate is converted to acetyl-CoA via either cytoplasmic or mitochondrial acetyl-CoA synthetase. The alcohol dehydrogenase mediated ethanol degradation pathway (I) is the predominant mechanism of catabolism under conditions of acute alcohol consumption. However, under conditions of chronic ethanol consumption the MEOS mediated ethanol degradation pathway (II) and nonoxidative pathway are induced to assist with ethanol degradation.

Steps:
1. Transport: Ethanol [Cytoplasm] => Ethanol [Endoplasmic Reticulum Lumen]
2. Ethanol + NAD => Hydrogen Ion + NADH + Acetaldehyde; enzyme: Alcohol dehydrogenase 1B (ADH1B); EC 1.1.1.1; in Cytoplasm
3. Transport: Acetaldehyde [Endoplasmic Reticulum Lumen] => Acetaldehyde [Cytoplasm]
4. Water + Acetaldehyde + NAD => Acetic acid + NADH + Hydrogen Ion; enzyme: Aldehyde dehydrogenase X, mitochondrial (ALDH1B1), Aldehyde dehydrogenase, mitochondrial (ALDH2); EC 1.2.1.3; in Mitochondrial Matrix
5. Transport: Acetic acid => Acetic acid; in Cytoplasm
6. Coenzyme A [Mitochondrial Matrix] + Adenosine triphosphate [Cytoplasm] + Acetic acid [Mitochondrial Matrix] => Adenosine monophosphate [Cytoplasm] + Acetyl-CoA [Mitochondrial Matrix] + Pyrophosphate [Mitochondrial Matrix]; enzyme: Acetyl-coenzyme A synthetase, cytoplasmic (ACSS2) in Cytoplasm, Acetyl-coenzyme A synthetase 2-like, mitochondrial (ACSS1) in Mitochondrial Matrix; EC 6.2.1.1
7. Hydrogen peroxide + Ethanol => Acetaldehyde + 2 Water; enzyme: Catalase (CAT); EC 1.11.1.6; in Peroxisome
8. Oxygen + Ethanol + NADPH => Water + Acetaldehyde + NADP; enzyme: Cytochrome P450 2E1 (CYP2E1); in Endoplasmic Reticulum Membrane

Proteins:
Cytochrome P450 2E1 (CYP2E1, P05181); Alcohol dehydrogenase 1B (ADH1B, P00325); Aldehyde dehydrogenase, mitochondrial (ALDH2, P05091); Aldehyde dehydrogenase X, mitochondrial (ALDH1B1, P30837); Catalase (CAT, P04040); Acetyl-coenzyme A synthetase, cytoplasmic (ACSS2, Q9NR19); Acetyl-coenzyme A synthetase 2-like, mitochondrial (ACSS1, Q9NUB1)

Metabolites:
Acetaldehyde; Acetic acid; Acetyl-CoA; Adenosine monophosphate; Adenosine triphosphate; Coenzyme A; Ethanol; Hydrogen Ion; Hydrogen peroxide; NAD; NADH; NADP; NADPH; Oxygen; Pyrophosphate; Water

References:
PMID 12456329, PMID 12901271, PMID 11420176, PMID 2986130, PMID 3000832, PMID 2935533, PMID 8561277, PMID 3582651, PMID 3562250, PMID 9058590, PMID 9918138, PMID 3782137, PMID 3755525, PMID 3755526, PMID 11728823, PMID 10843999